Caption: N-linked glycosylation pathways leading to complex-type N-glycans. A simplified lipid-linked oligosaccharide (LLO) biosynthesis pathway is depicted in the top of the figure. LLO synthesis is initiated on the cytoplasmic side of the ER membrane by Alg7p. A Man5GlcNAc2 structure is assembled on the cytoplasmic side by the consecutive action of the mannosyltransferases Alg13/14p, Alg1p, Alg2p and Alg11p. This structure is flipped into the ER lumen, where the modification of the LLO is continued by Alg3p. The B-branch is completed by the action of Alg9p after which the C-branch is started by Alg12p and completed by Alg9p. The triglucosyl cap is added by Alg6p, Alg8p and Alg10p generating a Glc3Man9GlcNAc2. This structure is transferred onto a protein by the oligosaccharyltransferase complex. Two glucose residues are removed and Glc1Man9GlcNAc2 mediates binding to calnexin. After release of the protein from calnexin and folding of the protein, the terminal mannose of the B-branch is removed (route A). N-glycans of glycoproteins undergo trimming and transfer reactions in the Golgi apparatus. First, α1,2 mannosidase activities (ManI) are trimming the α1,2 mannose residues, after which first GlcNAc residue is added by GnTI. The remaining mannose residues are trimmed off by ManII, which create the substrate for GnTII that adds a second GlcNAc residue. Route B) includes an α1,2 mannosidase activity in the ER that gives rise to the Man5GlcNAc2 glycan structure in the ER. This structure is modified in the Golgi apparatus by GnTI and route A and B converge. By deletion of ALG3 gene, LLO biosynthesis is abrogated creating a Man5GlcNAc2 that can be glucosylated to varying extent and is transferred onto a protein (route C). After removal of glucose residues and possible interactions with calnexin, an α1,2 mannosidase activity converts this structure into a Man3GlcNAc2 structure. Alternatively, the Man3GlcNAc2 can be generated biosynthetically by deletion of ALG11 and ALG3 genes and this glycan is transferred onto a protein (route D). The Man3GlcNAc2 glycan structure directly serves as a substrate for GnTI and GnTII. The color gradient indicates the presence or absence of canonical glycan features involved in interaction with calnexin/calreticulin and Yos9p, respectively. Blue circles: glucose, green circles: mannose, blue squares: N-acetylglucosamine. Light blue circles indicate reduced glucosylation of the A-branch. Arrows without names: multiple steps; arrows with names: specific enzymes are marked.
Paper: The Impact of Glycoengineering on the Endoplasmic Reticulum Quality Control System in Yeasts. Mari A. Piirainen, et al. Front Mol Biosci. 2022;9:910709. PMC9201249, F2
Pathway figure: Impact of Glycoengineering on the Endoplasmic Reticulum Quality Control System in Yeasts
